Organism: Homo sapiens

Regulation collected from pathway and interaction resources:
1. Binding partners, no direction known: KRTAP10-7 [HuRI, IntAct; PMID 25416956, 32296183]; KRTAP10-8 [HuRI, IntAct; PMID 25416956, 32296183]; KRTAP10-9 [HuRI, IntAct; PMID 25416956, 32296183]

Intercellular roles and location: intracellular

Target: DHX57
Identifier: Q6P158
Protein name: Putative ATP-dependent RNA helicase DHX57